ganglioside GD3 (cpd41107) in ModelSEED biochemistry

formula C38H59N3O29R2, charge -2; SMILES *C(=O)N[C@@H](CO[C@@H]1O[C@H](CO)[C@@H](O[C@@H]2O[C@H](CO)[C@H](O)[C@H](O[C@]3(C(=O)[O-])C[C@H](O)[C@@H](NC(C)=O)[C@H]([C@H](O)[C@@H](CO)O[C@]4(C(=O)[O-])C[C@H](O)[C@@H](NC(C)=O)[C@H]([C@H](O)[C@H](O)CO)O4)O3)[C@H]2O)[C@H](O)[C@H]1O)[C@@H](*)O

ChEBI 79214

Formed in:
- CMP-N-acetylneuraminate + ganglioside GM3 <=> CMP + H+ + ganglioside GD3 (rxn52591)
Consumed in:
- UDP-GalNAc + ganglioside GD3 <=> UDP + H+ + ganglioside GD2 (rxn51693)
- H2O + ganglioside GD3 <=> Neu5Ac + ganglioside GM3 (rxn52556)